ANKHD1 (ankyrin repeat and KH domain containing 1)
Signalling relations curated in SPIKE. Organism: Homo sapiens.

Interacts with: GCOM1 (Y2H) [PMID 16169070]; POLR2M (IP) [PMID 16713569]; ANKHD1 [PMID 11741893]; ANKHD1 [PMID 11741893]; NFKBIE (Y2H) [PMID 17145710]; ATXN1 (IP) [PMID 16713569]; STRIP1 (IP) [PMID 18782753]; DISC1 (Y2H) [PMID 17145710]